MNXR162730: Uptake of simvastatin by hepatocytes

Reaction: hydrogencarbonate [side 1] + simvastatin [side 2] = hydrogencarbonate [side 2] + simvastatin [side 1]
Mass and charge balanced. Transport between compartments.

The same reaction in each source database:
- BiGG SMVthep (Uptake of simvastatin by hepatocytes): Bicarbonate [extracellular] + Simvastatin lactone form [cytosol] = Bicarbonate [cytosol] + Simvastatin lactone form [extracellular]
- VMH SMVthep: Bicarbonate [cytosol] + simvastatin lactone form [extracellular] => Bicarbonate [extracellular] + simvastatin lactone form [cytosol]
